Pathway figure: SARS-CoV-mediated evasion of host innate immune response
Paper: Overview of Immune Response During SARS-CoV-2 Infection: Lessons From the Past. Vibhuti Kumar Shah, et al. Front Immunol. 2020;11:1949. PMC7426442, F3
Candidate Homo sapiens genes, from OCR of the figure and alias matching: ACE2, IRF3, STAT2

Caption: SARS-CoV-mediated evasion of host innate immune response. The viral antigens are recognized via different PRRs to elicit the innate immune response. (1) Upon interaction of the virus with surface PRRs or the specific receptor, the particles are endocytosed into the cytosol and are then recognized by cytosolic PRRs like RIG-I and MDA5. (2) The viral genome, along with different proteins, interacts with MAVS and initiates NF-κB activation via triggering a signaling cascade that involves numerous E3 ubiquitin kinases and ligases. (3) Upon translocation into the nucleus, activated NF-κB acts as a transcriptional activator for numerous pro-inflammatory cytokines with an NF-κB-response element. The IFN-regulatory factor 3 (IRF3), upon phosphorylation via ubiquitin kinases, homodimerizes and moves inside the nucleus to activate the transcription of Type I IFNs. (4) Type I IFNs have both autocrine and paracrine mechanisms to activate the JAK–STAT signaling pathway via IFNα/β receptor (IFNAR), followed by phosphorylation of STAT1 and STAT2 via cytoplasmic protein JAK1 and TYK2 kinases. STAT1 & STAT2 heterodimers translocate into the nucleus and are recruited for transcription of the IFN-stimulated gene having an IFN-stimulated response element (ISRE) present on their promoter. SARS-CoV and other coronaviruses have found many ways to inhibit the signaling cascade by utilizing either the structural proteins (M and N protein) or NSPs (NSP1, NSP3b, and NSP6 along with PLpro), shown as numbers and letters in the figure. Together, the production of pro-inflammatory cytokines and type I IFNs tries to create an antiviral immune microenvironment that controls viral synthesis and infection, but the viruses have deployed various strategies to shut down these signaling pathways to counteract the immune response. RIG-I, Retinoic acid-Inducible Gene I protein; MDA5, Melanoma Differentiation-Associated protein 5; MAVS, Mitochondrial antiviral-signaling protein; M, Membrane protein; N, Nucleocapsid; IFNAR, IFNα/β receptor; ISGs, IFN-stimulated genes; ISRE, IFN-stimulated response element.
